Transcription factor: USF1 (upstream transcription factor 1) (part 2 of 2)
Species: Homo sapiens
Database: OmniPath curated transcription factor targets

Targets, with the resources that list them, continued:
- ZBTB40: ENCODE-proximal
- SAP130: ENCODE-distal
- GTF2A1: ENCODE-proximal
- VGF: ENCODE-proximal
- CD2: CollecTRI, DoRothEA, ExTRI, RegNetwork, TRED, TRRUST; PMID 12923186, 7929376
- SUPV3L1 (Suv3 like RNA helicase): ENCODE-proximal
- SBF2: ENCODE-distal
- WBP2 (WW domain binding protein 2): ENCODE-proximal
- C7orf25: ENCODE-proximal
- STAC3: ENCODE-distal
- ASS1: ENCODE-distal
- HINFP: ENCODE-proximal
- TPP1: ENCODE-proximal
- RPS6KA1 (ribosomal protein S6 kinase A1): ENCODE-distal
- MEF2C: ENCODE-distal
- SHD: ENCODE-distal
- CCNT1 (cyclin T1): ENCODE-proximal
- MAPRE1: ENCODE-proximal
- AKR1C1: ENCODE-distal
- B3GALT6: ENCODE-proximal
- RPL13A (ribosomal protein L13a): ENCODE-proximal
- ATP6V1H: ENCODE-proximal
- B3GALT2: ENCODE-distal
- WDR6: ENCODE-proximal
- VPS11: ENCODE-proximal
- SLC33A1: ENCODE-proximal
- DLK2 (delta like non-canonical Notch ligand 2): ENCODE-distal
- SERPINB2: ENCODE-distal
- TRIM61: ENCODE-distal
- TSPO: ENCODE-distal
- OGN (osteoglycin): CollecTRI, DoRothEA, DoRothEA-A, HTRI, HTRIdb, RegNetwork, TRED; PMID 12835654
- PF4: CollecTRI, DoRothEA, ExTRI, RegNetwork, TRED, TRRUST; PMID 15187018
- SUB1: ENCODE-proximal
- EIF3F: ENCODE-proximal
- MAGEA3: ENCODE-distal
- ITGB1BP1: ENCODE-distal
- APEX1 (apurinic/apyrimidinic endodeoxyribonuclease 1): CollecTRI, DoRothEA, ENCODE-proximal, ExTRI, FANTOM4, HOCOMOCO, RegNetwork, TRED, TRRUST; PMID 7534297, 9506886
- AIDA: ENCODE-proximal
- PEPD: DoRothEA, ENCODE-proximal, ReMap
- GGA2: DoRothEA, ENCODE-proximal, ReMap
- RNASEK: ENCODE-proximal
- CCDC32: ENCODE-proximal
- BORCS6: ENCODE-proximal
- PPP2R5C: ENCODE-distal
- CLCN7: ENCODE-proximal
- ZNF805: ENCODE-distal
- CD37: ENCODE-distal
- DNAJC16: ENCODE-proximal
- SERPINA10: ENCODE-distal
- FBXO33: ENCODE-proximal
- SERPINE1: CollecTRI, DoRothEA, ExTRI, ReMap, RegNetwork, TRED, TRRUST; PMID 12235287, 14765999, 15372465, 16330554, 16457817, 16622840, 16902162, 18234320 and 1 more
- CEACAM5: CollecTRI, DoRothEA, ENCODE-distal, ExTRI, RegNetwork, TRED, TRRUST; PMID 7876096
- STX6: ENCODE-proximal
- ISG20: CollecTRI, DoRothEA, RegNetwork, TRED, TRRUST; PMID 10871365
- MTHFR: ENCODE-proximal
- PLEK: ENCODE-distal
- CPN2: ENCODE-distal
- SGO1: ENCODE-proximal
- DEPDC1: ENCODE-proximal
- UTP18 (UTP18 small subunit processome component): ENCODE-proximal
- SYNRG: ENCODE-proximal
- G6PC1: CollecTRI, ENCODE-distal, ExTRI, GEREDB; PMID 19720831
- CTSA: ENCODE-proximal
- ZC3H18: ENCODE-proximal
- SLC6A2: PAZAR; PMID 11333263
- JPT1: ENCODE-distal
- SLC19A1: CollecTRI, DoRothEA, ExTRI, GEREDB, RegNetwork, TRED, TRRUST; PMID 15214842, 16225938
- SMYD4: DoRothEA, ENCODE-proximal, HOCOMOCO, JASPAR, ReMap
- CLCN6: ENCODE-proximal
- NAGPA: DoRothEA, ENCODE-proximal, ReMap
- SEMA7A (semaphorin 7A (JohnMiltonHagen blood group)): ENCODE-distal
- GNA15: ENCODE-distal
- NFKBIL1: CollecTRI, DoRothEA, HTRI, HTRIdb; PMID 15473256
- UBAC1 (UBA domain containing 1): ENCODE-distal
- RIMOC1: ENCODE-proximal
- RAMP2: ENCODE-distal
- NOTUM: ENCODE-distal
- CYP3A4: CollecTRI, DoRothEA, DoRothEA-A, HTRI, HTRIdb, ORegAnno; PMID 14742674
- WDR17: ENCODE-proximal
- SERPINB5 (serpin family B member 5): ENCODE-distal
- ATP6V0B: ENCODE-proximal
- RAB24: ENCODE-proximal
- DVL2: ENCODE-proximal
- WDR81: ENCODE-proximal
- ITIH2: ENCODE-distal
- HNRNPM: ENCODE-proximal
- CIITA: CollecTRI, DoRothEA, ExTRI, FANTOM4, GEREDB, RegNetwork, TRED, TRRUST; PMID 10202014, 18601229, 9491997
- YBX1: ENCODE-proximal
- RNMT: ENCODE-proximal
- FGFR3: ENCODE-distal
- KIAA0513: ENCODE-proximal
- SRL: ENCODE-distal
- MED28 (mediator complex subunit 28): ENCODE-proximal
- AOC3 (amine oxidase copper containing 3): ENCODE-distal
- ASCL1: ENCODE-distal
- MAFG: ENCODE-proximal
- CD248: ENCODE-distal
- PAGE1: ENCODE-distal
- PDK2: ENCODE-proximal
- FZD2: ENCODE-distal
- GTF2H2: ENCODE-distal
- SEC11C: ENCODE-proximal
- MAPRE2: DoRothEA, ENCODE-proximal, HOCOMOCO, JASPAR, ReMap
- IL12RB1: ENCODE-distal
- AATF: ENCODE-proximal
- HEXA-AS1: ENCODE-proximal
- HSDL1: ENCODE-proximal
- DNAAF19: ENCODE-proximal
- APOC2: ENCODE-distal
- WDR90: ENCODE-proximal
- UROD: ENCODE-proximal
- MOK: ENCODE-distal
- RNF185: ENCODE-proximal
- PPM1K: ENCODE-distal
- TBX5: ENCODE-distal
- PKLR (pyruvate kinase L/R): CollecTRI, DoRothEA, ExTRI, RegNetwork, TFactS, TRED, TRRUST; PMID 10497199, 10976753, 12087089, 12177166, 7755551, 7852331, 8246989, 8314745
- SCYL1: DoRothEA, TRRUST; PMID 12663664
- NSD2: ENCODE-distal
- ST8SIA2: ENCODE-distal
- QTRT1: ENCODE-proximal
- KLK9: ENCODE-distal
- TAGLN: ENCODE-distal
- PGM2: ENCODE-distal
- RABEP1: ENCODE-proximal
- ZNF587: ENCODE-distal
- PCSK6: ENCODE-distal
- GLYR1: ENCODE-proximal
- FNDC3A: ENCODE-proximal
- MLX: ENCODE-proximal
- PSMD9: ENCODE-proximal
- SUMF1: ENCODE-proximal
- SERPINB13: ENCODE-distal
- ADIRF: ENCODE-distal
- CDK7: ENCODE-proximal
- FDXR: ENCODE-proximal
- IGSF1: ENCODE-distal
- NDC1: ENCODE-distal
- ALDH3A2: ENCODE-proximal
- SLC16A13: ENCODE-proximal
- CD70: ENCODE-distal
- MYL11: ENCODE-distal
- FOXRED2: ENCODE-proximal
- CD40LG: CollecTRI, DoRothEA, TRRUST; PMID 12663664
- TBC1D20: ENCODE-proximal
- HSPB3: ENCODE-distal
- IQCE: ENCODE-distal
- P2RY11 (purinergic receptor P2Y11): ENCODE-distal
- ZNF292 (zinc finger protein 292): ENCODE-proximal
- BST2: ENCODE-distal
- APOA2: CollecTRI, DoRothEA, ExTRI, GEREDB, RegNetwork, TRED, TRRUST; PMID 9880489
- C4BPA: ENCODE-distal
- NARF: ARACNe-GTEx, DoRothEA, ENCODE-proximal, ReMap
- EIF1B: ENCODE-proximal
- ATP6V0D1: ENCODE-proximal
- HRC (histidine rich calcium binding protein): ENCODE-distal
- CSF1: ENCODE-distal
- RAB21: ENCODE-proximal
- ATF4: CollecTRI, ENCODE-proximal, ExTRI; PMID 15240803
- AP1G2: ENCODE-distal
- NAPA: ENCODE-proximal
- TRAF3: ENCODE-distal
- H2AC8 (H2A clustered histone 8): ENCODE-distal
- TMEM116: ENCODE-proximal
- ZNF207: ENCODE-proximal
- RIF1: ENCODE-distal
- FANCA: ENCODE-distal
- MMRN2: ENCODE-distal
- ZIC1: ENCODE-proximal
- GAGE4: ENCODE-distal
- ZNF815P: ENCODE-proximal
- BUB3: ENCODE-distal, ENCODE-proximal
- PHF23: ENCODE-proximal
- HPS5: ENCODE-proximal
- GLA: ENCODE-proximal
- PRUNE2: ENCODE-distal
- TTLL11: ENCODE-proximal
- HOXC13: ENCODE-proximal
- ADAM10: CollecTRI, SIGNOR; PMID 28624438
- TOP3A: CollecTRI, DoRothEA, DoRothEA-A, ENCODE-proximal, ExTRI, NTNU.Curated, ORegAnno, TFactS, TRRUST; PMID 11327713, 11557042, 9748294
- CEACAM1: CollecTRI, DoRothEA, DoRothEA-A, ENCODE-distal, ExTRI, HTRI, HTRIdb, RegNetwork, TRED, TRRUST; PMID 21050451, 8055923
- SSR3: ENCODE-proximal
- CRLF1 (cytokine receptor like factor 1): ENCODE-distal
- UBAP2: ENCODE-proximal
- MAGEA2B: ENCODE-distal
- PRPF3: ENCODE-proximal
- OTUD3: ENCODE-proximal
- APOH: ENCODE-distal
- MYH14: ENCODE-distal
- SPIB (Spi-B transcription factor): ENCODE-distal
- SULF2: DoRothEA, ENCODE-distal, ReMap
- CD22: ENCODE-distal
- MYL12A: ENCODE-proximal
- ZNF526: ENCODE-proximal
- HCST: ENCODE-distal
- SBSN: ENCODE-distal
- NUP188: CollecTRI, DoRothEA, DoRothEA-A, ENCODE-proximal, HOCOMOCO, JASPAR, ORegAnno; PMID 22951020
- MCOLN1: ENCODE-proximal
- CENPP: ENCODE-proximal
- NFX1 (nuclear transcription factor, X-box binding 1): ENCODE-proximal
- KRT15: ENCODE-distal
- SPOCD1: ENCODE-proximal
- FNIP1: ENCODE-proximal
- BCLAF1: ENCODE-distal
- ASPH: CollecTRI, DoRothEA, ExTRI, NTNU.Curated, TRRUST; PMID 19087304
- AFF4: ENCODE-proximal
- DHX35: ENCODE-proximal
- WASHC5 (WASH complex subunit 5): ENCODE-proximal
- TSR3: ENCODE-proximal
- STARD13: DoRothEA, ENCODE-proximal, HOCOMOCO, ReMap
- EEF2: ENCODE-proximal
- BRCA2: CollecTRI, DoRothEA, ENCODE-proximal, ExTRI, FANTOM4, HOCOMOCO, NTNU.Curated, RegNetwork, TRED, TRRUST; PMID 10557089, 10961992, 12591928, 18990703
- GCK: CollecTRI, DoRothEA, ExTRI, RegNetwork, SIGNOR, TFactS, TRED, TRRUST; PMID 12177166, 9677331
- ZNF280A: ENCODE-proximal
- UBE2Q1 (ubiquitin conjugating enzyme E2 Q1): ENCODE-proximal
- TMEM233: ENCODE-distal
- HDGFL2 (HDGF like 2): ENCODE-proximal
- CIPC: ENCODE-proximal
- SBNO1 (strawberry notch homolog 1): ENCODE-distal
- MIPEP: ENCODE-proximal
- RBPJ: DoRothEA, ENCODE-distal, ReMap
- GPR87: ENCODE-distal
- CCDC47: ENCODE-proximal
- NUDCD3: ENCODE-proximal
- SLC35B2 (solute carrier family 35 member B2): ENCODE-proximal
- TGFB1: CollecTRI, CytReg, DoRothEA, ExTRI, NTNU.Curated, RegNetwork, TRED, TRRUST; PMID 14757763, 15983197, 16457817, 16488890, 18955796, 21389977
- TYMS: CollecTRI, DoRothEA, RegNetwork, TRED, TRRUST; PMID 12782596
- SPN: ENCODE-distal
- SULT2A1: ENCODE-distal
- PHF20 (PHD finger protein 20): ENCODE-proximal
- IL1RN: ENCODE-distal
- NUCLEOLIN: ENCODE-proximal
- FAHD2B: ENCODE-distal
- ERBB3: ENCODE-distal
- FMR1: CollecTRI, DoRothEA, ExTRI, FANTOM4, RegNetwork, SIGNOR, TRED, TRRUST; PMID 11058604, 15175277, 18782566
- SEPTIN2: ENCODE-proximal
- PTPN6: CollecTRI, DoRothEA, RegNetwork, TRED, TRRUST; PMID 12071971
- CTNS: ENCODE-proximal
- SGPP2: ENCODE-distal
- BRCA1: DoRothEA, ENCODE-distal, FANTOM4; PMID 10961992
- OSBPL8 (oxysterol binding protein like 8): ENCODE-proximal
- REPIN1: ENCODE-proximal
- POLDIP2: ENCODE-proximal
- G6PC3: ENCODE-proximal
- IRF9: ENCODE-proximal
- UVSSA: ENCODE-proximal
- ST6GALNAC1: ENCODE-distal
- SIRAL1: ENCODE-proximal
- XKR9: ENCODE-proximal
- FASTKD4: ENCODE-distal
- MFSD1: ENCODE-proximal
- ZBTB32: ENCODE-distal
- DLX2: ENCODE-proximal
- ACTMAP (actin maturation protease): ENCODE-proximal
- HOXB9: ENCODE-distal
- SERF2: ENCODE-proximal
- FAHD1: ENCODE-proximal
- MOGAT2: ENCODE-distal
- NES: ENCODE-distal
- AMDHD2: ENCODE-proximal
- ARMC9 (armadillo repeat containing 9): ENCODE-proximal
- GLMP (glycosylated lysosomal membrane protein): ENCODE-proximal
- GPR15LG: ENCODE-distal
- DHRS2: ENCODE-distal
- CYP1A1: CollecTRI, DoRothEA, ExTRI, RegNetwork, TRED, TRRUST; PMID 11270661, 9374477, 9388470
- SLC35F3: ENCODE-distal
- ZNF175: ENCODE-distal
- BLOC1S3: ENCODE-proximal
- U2SURP: ENCODE-proximal
- CA5A (carbonic anhydrase 5A): ENCODE-distal
- DNAJC8: ENCODE-proximal
- ICAM4: ENCODE-distal
- ID4: CollecTRI, DoRothEA, RegNetwork, TRED, TRRUST; PMID 9516472
- ANKRD30BL: ENCODE-proximal
- NPHS2: CollecTRI, DoRothEA, ExTRI, NTNU.Curated, TRRUST; PMID 16572591
- ADM: ENCODE-distal
- NAPSA: ENCODE-distal
- RHOXF2: ENCODE-distal
- CREBRF: ENCODE-proximal
- TYROBP: ENCODE-distal
- SAE1: ENCODE-proximal
- SLC35A5: ENCODE-proximal
- UVRAG (UV radiation resistance associated): ENCODE-proximal
- DENND1C: ENCODE-distal
- RAD50: DoRothEA, ENCODE-proximal, ORegAnno; PMID 22951020
- NCOA6: ENCODE-proximal
- EIF3K: ENCODE-proximal
- HSPBAP1: ENCODE-proximal
- PRMT1: ENCODE-distal
- ALG1: ENCODE-proximal
- EFCAB10: ENCODE-proximal
- SNAP29: ENCODE-proximal
- RCBTB1: ENCODE-proximal
- CLEC17A: ENCODE-distal
- RMND1: ENCODE-proximal
- CORO7: ENCODE-proximal
- SPNS1: ENCODE-proximal
- GID4: ENCODE-proximal
- CACUL1: ENCODE-proximal
- CTNNA1: DoRothEA, ENCODE-distal, ReMap
- TCN2: CollecTRI, DoRothEA, DoRothEA-A, ENCODE-proximal, HOCOMOCO, HTRI, HTRIdb, RegNetwork, TRED, TRRUST; PMID 9774437
- DYM (dymeclin): ENCODE-proximal
- DOK7: ENCODE-distal
- GPR183: ENCODE-distal
- SNRPA: ENCODE-proximal
- WASHC2A: ENCODE-proximal
- VPS26C: ENCODE-proximal
- NUDT3 (nudix hydrolase 3): ENCODE-distal
- RBM19 (RNA binding motif protein 19): ENCODE-proximal
- GRHL3: ENCODE-distal
- MEGF9: ENCODE-proximal
- EPB41: DoRothEA, ENCODE-distal, ReMap
- SNRPE (small nuclear ribonucleoprotein polypeptide E): ENCODE-proximal
- ARMC6: ENCODE-distal
- FUT3: ENCODE-distal
- APOA5: CollecTRI, DoRothEA, DoRothEA-A, ExTRI, ORegAnno, TRRUST; PMID 15684402, 15941710, 18572192, 20054229
- HNRNPH2 (heterogeneous nuclear ribonucleoprotein H2): ENCODE-proximal
- NR5A1: CollecTRI, ENCODE-distal, ExTRI, NTNU.Curated; PMID 21734262
- SKAP2: ENCODE-proximal
- SKP1: ENCODE-distal
- CTXN1: ENCODE-distal
- SC5D: ENCODE-proximal
- GALNS: ENCODE-proximal
- FCRL2: ENCODE-distal
- THNSL1: ENCODE-proximal
- DNAAF1: ENCODE-proximal
- FGL1: ENCODE-distal
- VPS33A: ENCODE-proximal
- ACOX1: ENCODE-proximal
- MZT2B: ENCODE-distal
- GNS: ENCODE-proximal
- METAP1D: ENCODE-proximal
- C19orf47: ENCODE-proximal
- MTCH1: ENCODE-proximal
- SLC39A5: ENCODE-distal
- ZBTB37: ENCODE-proximal
- NRBF2: ENCODE-proximal
- AGT: CollecTRI, DoRothEA, ExTRI, TRRUST; PMID 12851711, 18802024
- TBC1D17: ENCODE-proximal
- ATAD2: ENCODE-distal
- PKN2: ENCODE-proximal
- BPIFB2: ENCODE-distal
- PLA2G6: DoRothEA, ENCODE-proximal, ReMap
- GAGE1: ENCODE-distal
- FAXDC2: ENCODE-distal
- GATA5: CollecTRI, DoRothEA, ExTRI, JASPAR, SIGNOR, TRRUST; PMID 22625849
- FOXM1: ENCODE-proximal
- LRPPRC: ENCODE-distal
- SERPINB3: ENCODE-distal
- GATD1 (glutamine amidotransferase class 1 domain containing 1): ENCODE-proximal
- CTSB: CollecTRI, DoRothEA, DoRothEA-A, ExTRI, GEREDB, HOCOMOCO, HTRI, HTRIdb, JASPAR, NTNU.Curated, ReMap, RegNetwork, TRED, TRRUST; PMID 14669984, 15276216
- DNPH1 (2'-deoxynucleoside 5'-phosphate N-hydrolase 1): ENCODE-proximal
- ST6GALNAC2 (ST6 N-acetylgalactosaminide alpha-2,6-sialyltransferase 2): ENCODE-distal
- IGF2R (insulin like growth factor 2 receptor): CollecTRI, DoRothEA, ENCODE-proximal, ExTRI, HOCOMOCO, NTNU.Curated, ReMap, RegNetwork, TRED; PMID 12857727
- FMO3: CollecTRI, DoRothEA, TRRUST; PMID 17786630
- DPP7: ENCODE-proximal
- DYRK1B: ENCODE-proximal
- TCF12: ENCODE-distal
- THAP8: ENCODE-proximal
- ICAM3: ENCODE-distal
- UBASH3A: ENCODE-distal
- EFTUD2: ENCODE-proximal
- GRN: ENCODE-proximal
- SDF4: ENCODE-proximal
- SLC13A3: ENCODE-distal
- IGFLR1: ENCODE-distal
- SOCS5: ENCODE-proximal
- SHPK: ENCODE-proximal
- CAPS: ENCODE-distal
- DENND6A: ENCODE-proximal
- WASHC2C: ENCODE-proximal
- VPS26A: ENCODE-proximal
- GRAMD2B: ENCODE-distal
- GBA1: ENCODE-proximal
- LITAF (lipopolysaccharide induced TNF factor): CollecTRI, DoRothEA, ENCODE-distal, ExTRI, ReMap; PMID 1549117
- TAF6L: ENCODE-proximal
- NEU1: ENCODE-proximal
- NDUFAF5: ENCODE-proximal
- KIDINS220: ENCODE-proximal
- SLC1A3: CollecTRI, DoRothEA, RegNetwork, TRED, TRRUST; PMID 14713304
- NACC1: ENCODE-distal
- GIT2: ENCODE-proximal
- TM4SF5: ENCODE-distal
- LATS2: ENCODE-proximal
- CEP162: ENCODE-proximal
- EXOC1: ENCODE-proximal
- SLC25A13: ENCODE-proximal
- ATG3: ENCODE-proximal
- IRAG1 (inositol 1,4,5-triphosphate receptor associated 1): ENCODE-distal
- GFI1: ENCODE-distal
- ETFB: ENCODE-distal
- TBK1: ENCODE-proximal
- KHDC4: ENCODE-distal
- TERT: CollecTRI, DoRothEA, ExTRI, RegNetwork, TRED, TRRUST; PMID 12044867, 12941894, 12970752, 16010690, 19047367
- POP1: ENCODE-proximal
- SLC4A1: ENCODE-distal
- KLK8: ENCODE-distal
- SNRNP48: ENCODE-proximal
- MAGEA6: ENCODE-distal
- MARCHF8: ENCODE-proximal
- GALT: ENCODE-proximal
- ERP29: ENCODE-proximal
- POU2F1 (POU class 2 homeobox 1): CollecTRI, DoRothEA, NTNU.Curated, TRRUST; PMID 18845576
- SLC1A2: ENCODE-distal
- RIPOR3: ENCODE-distal
- ITGAL: ENCODE-distal
- CXCL16: ENCODE-distal
- CC2D1B: ENCODE-proximal
- EBI3: ENCODE-distal
- RRAGC: ENCODE-proximal
- KLK7: ENCODE-distal
- FEN1 (flap structure-specific endonuclease 1): ENCODE-proximal
- LAMA3: CollecTRI, ENCODE-distal, ExTRI, NTNU.Curated; PMID 11937633
